# PR:000026189

Organism: Homo sapiens
Source: iPTMnet

Substrates (phosphorylation sites) (1):
- SMAD2 (SMAD family member 2): S245 (PRO); S250 (PRO); S255 (PRO); T220 (PRO); T8 (PRO); PMID 12193595
